Kinetic measurements of one enzymatic reaction
Homo sapiens: 1-acylglycerophosphocholine O-acyltransferase (EC 2.3.1.23), LPCAT3 (Q6P1A2). Source: Identification and characterization of a major liver lysophosphatidylcholine acyltransferase (PMID 18195019).
  - forward direction; tissue liver; recombinant; pH 7.5, 23 °C; concentration(Palmitoyllysophosphatidylcholine) 2e-05 M, concentration(Linoleoyl-CoA) 0 to 0.0004 M, concentration(unknown compound) 0.05 mg/ml, Km(Linoleoyl-CoA) 0.0002014 M, Vmax 0.0003025 mol s^-1 g^-1, Vmax/Km(Linoleoyl-CoA) 1.5 l g^-1 s^-1

Reaction: Linoleoyl-CoA + Palmitoyllysophosphatidylcholine <-> Coenzyme A + 1-Palmitoyl-2-linoleoyl-sn-glycero-3-phosphocholine (SABIO-RK)